Regulated entity: NUB1
Type: protein
Organism: Homo sapiens
Identifier: Q9Y5A7
Protein name: NEDD8 ultimate buster 1

Curated causal relations that act on it:
- MDM2 (E3 ubiquitin-protein ligase Mdm2) up-regulates the activity of NUB1 by ubiquitination at Lys159 (KAMVLELkQSEEDAR).
  Evidence (PMID 28099510; Homo sapiens): Our results rather suggest that Mdm2 specifically ubiquitinates NUB1 on lysine 159 and that this modification is required for NUB1 functions. We conclude that Mdm2 acts as a positive regulator of NUB1 function, by modulating NUB1 ubiquitination on lysine 159.